A KEGG ortholog group

[Pathways]
  Oxidative phosphorylation (map00190)
  Metabolic pathways (map01100)

[Modules]
  V/A-type ATPase, prokaryotes (M00159)

This ortholog is V/A-type H+/Na+-transporting ATPase subunit D.
KEGG ortholog K02120
Symbol: ATPVD, ntpD, atpD

[Cross-references]
  COG: COG1394
  TC: 3.A.2.2 3.A.2.3

[References]
  Takase K et al. Sequencing and characterization of the ntp gene cluster for vacuolar-type Na(+)-translocating ATPase of Enterococcus hirae. J Biol Chem 269:11037-44 (1994) PMID:8157629
